# CDH1-reduced expression to beta-catenin signaling pathway
KEGG network element N00061, Homo sapiens
Type: Variant

Definition:
CDH1* // CTNNB1 -> TCF/LEF => (MYC,CCND1)

Steps:
1. CDH1* has lost its interaction with CTNNB1.
2. CTNNB1 activates TCF/LEF (TCF7, TCF7L1, TCF7L2, LEF1).
3. TCF/LEF induces expression of (MYC,CCND1).

Variants:
- 999v1 (CDH1*)  CDH1 reduced expression

Genes:
- CDH1; cadherin 1 (GeneID 999)
- CTNNB1; catenin beta 1 (GeneID 1499)
- TCF7; transcription factor 7 (GeneID 6932)
- TCF7L1; transcription factor 7 like 1 (GeneID 83439)
- TCF7L2; transcription factor 7 like 2 (GeneID 6934)
- LEF1; lymphoid enhancer binding factor 1 (GeneID 51176)
- MYC; MYC proto-oncogene, bHLH transcription factor (GeneID 4609)
- CCND1; cyclin D1 (GeneID 595)

Network maps:
- Thyroid cancer (nt06274)
- WNT signaling (cancer) (nt06215)

Pathways:
- Thyroid cancer (hsa05216)

Diseases:
- Thyroid cancer (H00032)

References:
- Kondo T et al. Pathogenetic mechanisms in thyroid follicular-cell neoplasia. Nat Rev Cancer 6:292-306 (2006) doi:10.1038/nrc1836
- Rocha AS et al. Abnormalities of the E-cadherin/catenin adhesion complex in classical papillary thyroid carcinoma and in its diffuse sclerosing variant. J Pathol 194:358-66 (2001) doi:10.1002/path.905
- Van Aken E et al. Defective E-cadherin/catenin complexes in human cancer. Virchows Arch 439:725-51 (2001) doi:10.1007/s004280100516
